Regulator: PLCB3
Type: protein
Organism: Homo sapiens
Identifier: Q01970
Protein name: 1-phosphatidylinositol 4,5-bisphosphate phosphodiesterase beta-3

Targets:
PLCB3 up-regulates the quantity of superoxide (small molecule) (indirect). PMID 23994464
PLCB3 up-regulates the quantity of 1D-myo-inositol 1,4,5-trisphosphate(6-) (small molecule) by chemical modification. PMID 23994464